Reaction: Resveratrol <=> Piceatannol
KEGG reaction R04257

## Equation
Resveratrol <=> Piceatannol

## Compounds
  Resveratrol (C03582, C14H12O3)
  Piceatannol (C05901, C14H12O4)

## Substrate-product pairs
  Resveratrol / Piceatannol (RC00046)

## Pathways
  Stilbenoid, diarylheptanoid and gingerol biosynthesis (map00945)

## Enzymes
  (EC 1.14.-.-)

## Comment
  hydroxylase
